One subsystem of Sco-GEM, a genome-scale metabolic model of Streptomyces coelicolor A3(2): 2 reactions and 1 gene.
The model file names no subsystems; reactions are grouped by the subsystem or pathway that their identifiers have in BiGG, VMH, KEGG or MetaCyc, so a group may be only a fragment of its pathway.

1. (4R,7R)-4-isopropenyl-7-methyloxepan-2-one hydrolase, EC 3.1.1.83
   (4R,7R)-4-isopropenyl-7-methyloxepan-2-one + H2O → (3R,6R)-6-hydroxy-3-isopropenylheptanoate + H+  (cytoplasm)
   Genes: G_SCO3415

2. (4S,7R)-4-isopropenyl-7-methyloxepan-2-one hydrolase, EC 3.1.1.83
   (4S,7R)-4-isopropenyl-7-methyloxepan-2-one + H2O → (3S,6R)-6-hydroxy-3-isopropenyl-heptanoate + H+  (cytoplasm)
   Genes: G_SCO3415

Subsystem: Limonene and pinene degradation